Organism: Salmonella dublin (strain CT_02021853)

Sub-pathway: D-ribulose 5-phosphate from D-glucose 6-phosphate (oxidative stage)
Step 2 of 3: 6-phosphogluconolactonase, gene pgl (SeD_A0880), UniProt B5FP52, EC 3.1.1.31
  6-phospho-D-glucono-1,5-lactone + H2O = 6-phospho-D-gluconate + H(+) [RHEA:12556]
  Function: Catalyzes the hydrolysis of 6-phosphogluconolactone to 6-phosphogluconate.
  Evidence for the pathway: by sequence model

Pathway: pentose phosphate pathway (carbohydrate degradation) in Salmonella dublin (strain CT_02021853).
